2 glutathione + NAD(+) = glutathione disulfide + NADH + H(+)
Rhea reaction RHEA:75699

Left side:
- 2 x glutathione [glutathionate(1−)]: CHEBI:57925; formula C10H16N3O6S, charge -1; SMILES [NH3+][C@@H](CCC(=O)N[C@@H](CS)C(=O)NCC(=O)[O-])C(=O)[O-]
- NAD(+) [NAD(1−)]: CHEBI:57540; formula C21H26N7O14P2, charge -1; SMILES NC(=O)c1ccc[n+]([C@@H]2O[C@H](COP(=O)([O-])OP(=O)([O-])OC[C@H]3O[C@@H](n4cnc5c(N)ncnc54)[C@H](O)[C@@H]3O)[C@@H](O)[C@H]2O)c1
Right side:
- glutathione disulfide [glutathione disulfide(2−)]: CHEBI:58297; formula C20H30N6O12S2, charge -2; SMILES [NH3+][C@@H](CCC(=O)N[C@@H](CSSC[C@H](NC(=O)CC[C@H]([NH3+])C(=O)[O-])C(=O)NCC(=O)[O-])C(=O)NCC(=O)[O-])C(=O)[O-]
- NADH [NADH(2−)]: CHEBI:57945; formula C21H27N7O14P2, charge -2; SMILES NC(=O)C1=CN([C@@H]2O[C@H](COP(=O)([O-])OP(=O)([O-])OC[C@H]3O[C@@H](n4cnc5c(N)ncnc54)[C@H](O)[C@@H]3O)[C@@H](O)[C@H]2O)C=CC1
- H(+) [hydron]: CHEBI:15378; formula H, charge 1; SMILES [H+]
Reaction SMILES (left to right): [NH3+][C@@H](CCC(=O)N[C@@H](CS)C(=O)NCC(=O)[O-])C(=O)[O-].[NH3+][C@@H](CCC(=O)N[C@@H](CS)C(=O)NCC(=O)[O-])C(=O)[O-].NC(=O)C1=CC=C[N+]([C@@H]2O[C@H](COP(=O)([O-])OP(=O)([O-])OC[C@H]3O[C@@H](N4C=NC5=C4N=CN=C5N)[C@H](O)[C@@H]3O)[C@@H](O)[C@H]2O)=C1>>[NH3+][C@@H](CCC(=O)N[C@@H](CSSC[C@H](NC(=O)CC[C@H]([NH3+])C(=O)[O-])C(=O)NCC(=O)[O-])C(=O)NCC(=O)[O-])C(=O)[O-].NC(=O)C1=CN([C@@H]2O[C@H](COP(=O)([O-])OP(=O)([O-])OC[C@H]3O[C@@H](N4C=NC5=C4N=CN=C5N)[C@H](O)[C@@H]3O)[C@@H](O)[C@H]2O)C=CC1.[H+]
Status: approved, chemically balanced.
Cross-references: KEGG R00094

Literature: PMID:1524433, PMID:237922, PMID:39757
